NUP153
Organism: Homo sapiens

Complexes listed under this subunit:
HT_DM_Cluster130: KPNA7, NUP153, KPNA2, NUP50 [Compleat; PMID 22036573]